Text mining of the figure suggests these Homo sapiens genes: EVA1A, MAP1LC3A, GTF2H1, SQSTM1, KHDRBS1, NUP62, DCTN4, CALCOCO2, OPTN, PRKAA1, PRKAA2, PRKAB1, PRKAB2, PRKAG1, PRKAG2, PRKAG3, MPZ, MPHOSPH6

Caption: A model of TMEM166 regulation in MPP+-induced oxidative stress. TMEM166 mainly localizes in ER and partially in mitochondria. MPP+ binds to mitochondrial complex I and blocks the electron transfer of oxidative phosphorylation, leading to the production of ROS, which could eventually activate AMPK to promote cell survival. MPP+-induced cell oxidative stress could be divided into two stages. ① The first is the stage in which the generated ROS starts to damage the mitochondria and mitochondrial energy production decreases slightly. At this time, TMEM166 is up-regulated to promote mitophagy dependent on PINK1/Parkin to clear damaged mitochondria to maintain cell homeostasis. ② The second is that ROS has been generated enormously and the reduction in mitochondrial energy production has threatened cell survival. At this time, excessive TMEM166 in mitochondria will inhibit AMPK activation, causing mitochondrial dysfunction and oxidative stress aggravation. In this stage, more and more damaged mitochondria are produced and need to be cleared by mitophagy. The expression of TMEM166 is actually very high, but the rate of mitophagic/autophagic degradation exceeds the rate of its synthesis, causing its protein level to drop and AMPK activation to increase, which could promote mitochondrial biogenesis and produce more ATP, to maintain cell survival. In addition, activated AMPK promotes TMEM166 degradation, possibly through an AMPK-dependent autophagy/mitophagy pathway.
Paper: The Degradation of TMEM166 by Autophagy Promotes AMPK Activation to Protect SH-SY5Y Cells Exposed to MPP+. Zhaozhong Liao, et al. Cells. 2022 Sep;11(17):2706. PMC9454683, F7
Pathway figure: Degradation of TMEM166 by Autophagy Promotes AMPK Activation to Protect SH-SY5Y Cells Exposed to MPP+
